NAMPT (Homo sapiens): relations recorded in KEGG
These relations were computed from reaction records, so a cited paper may support only one of the underlying steps.

NAMPT catalyses a step that follows the step catalysed by APRT; HPRT1.
NAMPT catalyses a step that precedes the step catalysed by APRT; HPRT1; UMPS.